# Congenital Amaurosis of Retinal Origin
Organism: Homo sapiens
Source: DisGeNet, disease

Members (8):
CRB1, CRX, IMPDH1, LRAT, NMNAT1, RPE65, RPGRIP1, SPATA7